ATP:guanido phosphotransferase
Organism: Homo sapiens
Source: UniProt family, family

Members (4):
1. CKB, CKM, CKMT1A, CKMT2